A compound

Properties
- Formula: C26H44N7O18P3S
- Exact mass: 867.1676
- Mol weight: 867.65

Reactions
- this compound <=> 3-Methylcrotonyl-CoA + H2O (R04137, EC 4.2.1.17)
- this compound <=> 3-Hydroxyisovalerate (R10759)

Pathways
- Valine, leucine and isoleucine degradation (map00280)
- Metabolic pathways (map01100)

Classification
- Lipids > FA  Fatty acyls > FA07 Fatty esters > FA0705 Fatty acyl CoAs

The compound described above: 3-Hydroxyisovaleryl-CoA
KEGG compound C05998
Also called: 3-Hydroxyisovaleryl coenzyme A; 3-Hydroxy-3-methylbutanoyl-CoA

Cross-references
- PubChem: 8272
- LIPIDMAPS: LMFA07050222
- NIKKAJI: J2.760.860D
